MYO5A: pathway-derived functional interactions
Reactome functional interaction network. Organism: Homo sapiens.

MYO5A acts on [activation] CALM3, EXOC1, EXOC2, EXOC3, EXOC4, EXOC5, EXOC6, EXOC7, EXOC8, MYO1C, RALA.
MYO5A acts on [catalysis] INS.
MYO5A is acted on by [catalysis] AKT2.
MYO5A is functionally linked, without direction, to [same complex, shared input] MLPH, MYRIP, RAB27A, SYTL2.
MYO5A is functionally linked, without direction, to [same reaction] C2CD5, MYH9, RAB10, RAB11A, RAB13, RAB14, RAB8A, RAC1, RHOQ.